Summary of survival tactics of MAH within phagocytes from host innate immune effectors MAH infection
Genetic Involvement of Mycobacterium avium Complex in the Regulation and Manipulation of Innate Immune Functions of Host Cells. Min-Kyoung Shin, et al. Int J Mol Sci. 2021 Mar;22(6):3011. PMC8000623, Figure 2

Summary of survival tactics of MAH within phagocytes from host innate immune effectors MAH infection. Six representative survival strategy of MAH for a series of processes after macrophage phagocytosis was presented. I. Protection from oxidative stress. In the early stages of macrophage infection, MAH expresses genes resistant to oxidative stress. II. Inhibition of phagosome maturation. MAH proteins expressed in the early stages of infection hijack host trafficking proteins, and interfere with their actions, eventually delaying the maturation of the endosome. III. Blocking phagosome-lysosome fusion. MAH proteins regulate phagosome membrane or block phagosome-lysosome fusion. IV. Release of OMV for sustained infection. MAH releases infection maintenance substances such as TDM synthase, SOD, catalase, catalase peroxidase, ahpC, PE / PPE family protein, and eDNA through OMV. V. Induction of immune cell death. MAH-infected macrophages produce TNF, Fas, and TLR-dependent ROS, thereby activating caspase 8 through ASK1/p38 MAPK signals, activating caspase 9 through mitochondrial death signaling, or ER stress-mediated IRE1α-RIDD pathway. And eventually undergo cell death. VI. Infection of bystander macrophage. When cell death is induced, the vacuole membrane loses its integrity, and MAH relies on Brownian motion to meet the macrophage cytoplasmic membrane and transfer to the cytoplasm. Eventually, highly invasive MAH can escape macrophages or bacteria remaining in the apoptic body can be taken up by bystander macrophages. ahpC, alkyl hydroperoxide reductase; AP3B1, subunit beta-1 of adaptor-related protein complex 3; ARCN1, Archain 1; ASK1, Apoptosis signal-regulating kinase 1; CTSZ, cathepsin Z; Cytc, cytochrome c; eDNA, extracellular DNA; IRE1a, Inositol-requiring enzyme-1a; JUK, Jun kinase; OMV, outer membrane vesicle; OPN, osteopontin; PE/PPE family proteins, the protein with the motifs Pro-Glu and Pro-Pro-Glu; PI3K, human phosphatidylinositol 3-kinase; p38-MAPK, p38 mitogen-activated protein kinases; RIDD, regulated Ire1-dependent decay; ROS, reactive oxygen species; SOD, superoxide dismutase; STX8, syntaxin-8; S100-A8, S100 calcium-binding protein A8; TDM, trehalose 6,6′-dimycolate; TNF, tumor necrosis factor.

Automatic matches of the figure's words to Homo sapiens gene names (unchecked): ARCN1, AP3B1, STX8, CTSZ, JUN
